Hmx3 (MGI:MGI:107160)
GO-CAM causal activity model. Organism: Mus musculus.

Annotated activities:
- Hmx3 acts causally upstream of or within neuromuscular process controlling balance [mutant phenotype: PMID 9435283]
- Hmx3 acts causally upstream of or within maternal process involved in female pregnancy [mutant phenotype: PMID 9435283]
- Hmx3 acts causally upstream of or within brain development (results in development of future neurohypophysis) [genetic interaction: PMID 15363417]
- Hmx3 acts causally upstream of or within inner ear morphogenesis [mutant phenotype: PMID 9435283]
- Hmx3 acts causally upstream of or within embryo implantation [mutant phenotype: PMID 9435283]
- Hmx3 has sequence-specific DNA binding [direct assay: PMID 10206974]